A human disease entry

[Genes]
  (ANXD1) RMRP (RNA component of mitochondrial RNA processing endoribonuclease)
  (ANXD2) POP1 (POP1 ribonuclease P/MRP subunit)

[Pathways]
  Ribosome biogenesis in eukaryotes (hsa03008)

The disease described above: Anauxetic dysplasia
KEGG disease H01967
Category: Ribosomopathy

Anauxetic dysplasia (AD) is a spondylometaepiphyseal dysplasia with extreme dwarfism. Mutations in the RMRP gene that codes for an RNA subunit of the RNAse MRP complex are the cause of this disease. Recently, mutations in POP1 have been described in a few affected individuals. POP1 is a protein subunit of the MRP RNase complex.

[Classification]
  Human diseases > Other congenital disorders > Ribosomopathies
  Human diseases in ICD-11 classification > 20 Developmental anomalies > Multiple developmental anomalies or syndromes > LD24  Syndromes with skeletal anomalies as a major feature

[Cross-references]
  ICD-11: LD24.3
  ICD-10: Q77.7
  MeSH: C538256
  OMIM: 607095 617396

[References]
  Horn D et al. Anauxetic dysplasia, a spondylometaepiphyseal dysplasia with extreme dwarfism. J Med Genet 38:262-5 (2001) doi:10.1136/jmg.38.4.262
  Thiel CT et al. Severely incapacitating mutations in patients with extreme short stature identify RNA-processing endoribonuclease RMRP as an essential cell growth regulator. Am J Hum Genet 77:795-806 (2005) doi:10.1086/497708
  Barraza-Garcia J et al. Broadening the phenotypic spectrum of POP1-skeletal dysplasias: identification of POP1 mutations in a mild and severe skeletal dysplasia. Clin Genet 92:91-98 (2017) doi:10.1111/cge.12964
